Ligand: Ac-GRP-(20-26)-methylester
Type: peptide

Targets:
BB2 receptor [GRPR] (antagonist, selective; pIC50 8.7; human; PMID 19463875)
BB2 receptor [Grpr] (antagonist, selective; pIC50 8.4; mouse; PMID 2544588)